MNXR111261: 3-hydroxybenzaldehyde:NADP+ oxidoreductase

Reaction: 3-hydroxybenzoate + 2 H(+) + NADPH = 3-hydroxybenzaldehyde + NADP(+) + H2O
Mass and charge balanced.
Compounds:
- 3-hydroxybenzoate (MNXM1091763; chebi:16193), C7H5O3, charge -1, SMILES O=C([O-])C1=CC=CC(O)=C1
- H(+) (MNXM1; mnx:PROTON), H, charge 1, SMILES [H+]
- NADPH (MNXM738702; chebi:57783), C21H26N7O17P3, charge -4, SMILES NC(=O)C1=CN([C@@H]2O[C@H](COP(=O)([O-])OP(=O)([O-])OC[C@H]3O[C@@H](N4C=NC5=C4N=CN=C5N)[C@H](OP(=O)([O-])[O-])[C@@H]3O)[C@@H](O)[C@H]2O)C=CC1
- 3-hydroxybenzaldehyde (MNXM2483; chebi:16207), C7H6O2, charge 0, SMILES O=CC1=CC(O)=CC=C1
- NADP(+) (MNXM5; chebi:58349), C21H25N7O17P3, charge -3, SMILES NC(=O)C1=CC=C[N+]([C@@H]2O[C@H](COP(=O)([O-])OP(=O)([O-])OC[C@H]3O[C@@H](N4C=NC5=C4N=CN=C5N)[C@H](OP(=O)([O-])[O-])[C@@H]3O)[C@@H](O)[C@H]2O)=C1
- H2O (WATER; mnx:WATER), H2O, charge 0, SMILES [H]O[H]
EC numbers: 1.2.1.7 (benzaldehyde dehydrogenase (NADP(+)))

The same reaction in each source database:
- KEGG R07666 (3-hydroxybenzaldehyde:NADP+ oxidoreductase): 3-Hydroxybenzaldehyde + NADP+ + H2O <=> 3-Hydroxybenzoate + NADPH + H+
- MetaCyc 3-OH-BENZALDEHYDE-DEHYDROG-NADP+-RXN: 3-hydroxybenzaldehyde + NADP+ + H2O => 3-hydroxybenzoate + NADPH + 2 H+
- ModelSEED rxn07481 (3-hydroxybenzaldehyde:NADP+ oxidoreductase; NADP-linked benzaldehyde dehydrogenase; R07666; benzaldehyde dehydrogenase (NADP); benzaldehyde dehydrogenase (NADP+); benzaldehyde:NADP+ oxidoreductase): H2O + NADP + 3-Hydroxybenzaldehyde = NADPH + 2 H+ + 3-Hydroxybenzoate
- ModelSEED rxn33114 (3-hydroxybenzaldehyde:NADP+ oxidoreductase; NADP-linked benzaldehyde dehydrogenase; benzaldehyde dehydrogenase (NADP); benzaldehyde dehydrogenase (NADP+); benzaldehyde:NADP+ oxidoreductase; rxn953_p): H2O + NADP + 3-Hydroxybenzaldehyde = NADPH + 2 H+ + 3-Hydroxybenzoate
- ModelSEED rxn33116 (3-hydroxybenzaldehyde:NADP+ oxidoreductase; NADP-linked benzaldehyde dehydrogenase; benzaldehyde dehydrogenase (NADP); benzaldehyde dehydrogenase (NADP+); benzaldehyde:NADP+ oxidoreductase; rxn953_r): H2O + NADP + 3-Hydroxybenzaldehyde = NADPH + 2 H+ + 3-Hydroxybenzoate
